Pathway figure: Pathogenesis of non-hereditary brain arteriovenous malformation and therapeutic implications
Paper: Pathogenesis of non-hereditary brain arteriovenous malformation and therapeutic implications. Takahiro Ota, et al. Interv Neuroradiol. 2020 Jun;26(3):244-253. PMC7254625, F1
Automatic matches of the figure's words to Homo sapiens gene names (unchecked): EPHB4, RASA1, BRAF, KRAS, HRAS, MTOR

Caption: Signal transduction pathways in endothelial cells and the main genetic mutations associated with vascular malformations. Key signaling pathway PI3K/AKT/mTOR and RAS/RAF/MEK/ERK control cellular growth, apoptosis, and differentiation through complex transcriptional regulation. Potential treatments are shown in a square.mTOR: mammalian target of rapamycin.
